Research progress of signaling pathways of the natural substances intervene dyslipidemia (Review)
Research progress of signaling pathways of the natural substances intervene dyslipidemia (Review). Ningning Cao, et al. Exp Ther Med. 2022 Aug;24(2):494. PMC9257764, F5

Adipocytokine signaling pathway in dyslipidemia. Adipocytokines regulate lipid metabolism by inhibiting FAS expression and promoting CPT1 expression. Arrows represent stimulatory modifications. T-shaped arrows represent inhibitory modifications. The picture was generated using Adobe Illustrator CC version 23.0 (Adobe Systems, Inc.). LEP, leptin; LEPR, leptin receptor; JAK2, janus kinase 2; CPT1, carnitine palmitoyl transferase 1; FAS, fatty acid synthase; SREBP-1c, sterol regulatory binding protein-1c; Y, tyrosine.

Text mining of the figure suggests these Homo sapiens genes: STAT3, JAK2, LEP, LEPR, FAS
